Data on one enzyme class from the literature (BRENDA)
Reaction: The enzymes cleaves the Aalpha-chain of fibrinogen with high specificity
Natural substrates and products in Deinagkistrodon acutus: Fibrin + H2O -> ? [Jiang 2009]; Fibrinogen + H2O -> ? (the enzyme preferentially cleaves the Aalpha-chain of fibrinogen, followed by the Bbeta-chain and finally the gamma chain) [Jiang 2009]; Fibronectin + H2O -> ? [Jiang 2009]; Oxidized insulin B-chain + H2O -> ? (the enzyme preferentially cleaves oxidized insulin B-chain at the site of Val12-Glu13, Leu15-Tyr16, and Phe24-Phe25) [Jiang 2009]; plasmin + H2O -> ? [Jiang 2009]; type IV collagen -> ? [Jiang 2009]; Bovine fibrinogen + H2O -> ? (the enzyme rapidly hydrolyzes the Aalpha-chain of fibrinogen, followed by the Bbeta-chain and does not cleave the gamma-chain) [Wang 2014]; the enzyme is devoid of fibrinolytic activity and also exhibits arginine esterase activity [Wang 2014]
Substrates and products in Deinagkistrodon acutus: azocasein + H2O -> ? [Jiang 2009]; casein + H2O -> ? [Jiang 2009]; D-Pro-Phe-Arg-4-nitroanilide + H2O -> D-Pro-Phe-Arg + 4-nitroaniline (synthetic substrate P7959) [Jiang 2009]; N-(4-tosyl)-Gly-Pro-Lys-4-nitroanilide + H2O -> N-(4-tosyl)-Gly-Pro-Lys + 4-nitroaniline (best synthetic substrate, T6140) [Jiang 2009]; N-benzoyl-Pro-Phe-Arg-4-nitroanilide + H2O -> N-benzoyl-Pro-Phe-Arg + 4-nitroaniline (synthetic substrate B2133) [Jiang 2009]
Metals and ions in Deinagkistrodon acutus: Ca2+, Mg2+, Na+, and K+ do not affect proteolytic activity [Jiang 2009]; no Zn2+, Ca2+, Ni2+, Co2+ and Cu2+ are detected in the purified enzyme [Wang 2014]
Inhibitors (-) in Deinagkistrodon acutus: Cu2+ (83.8% residual activity at 3.2 mM) [Jiang 2009]; dithiothreitol (incubation with 5 mM dithiothreitol results in 34% inhibition of azocasein hydrolysis) [Jiang 2009]; EDTA (29.6% residual activitty at 5 mM) [Jiang 2009]; aprotinin, and trypsin inhibitor SBTI do not affect the enzymatic activity [Jiang 2009]; phenylmethylsulfonyl fluoride (1.2% residual activitty at 2 mM) [Jiang 2009]; Zn2+ (85.1% residual activity at 3.2 mM) [Jiang 2009]; benzamidine (complete inhibition at 1 mM) [Wang 2014]; not inhibited by EDTA [Wang 2014]; phenylmethylsulfonyl fluoride (complete inhibition at 1 mM) [Wang 2014]; tris-(2-carboxyethyl)phosphine hydrochloride (complete inhibition at 1 mM) [Wang 2014]
KM in Deinagkistrodon acutus: 0.5382 mM for N-(4-tosyl)-Gly-Pro-Lys-4-nitroanilide (at pH 8.0 and 37°C) [Jiang 2009]
kcat in Deinagkistrodon acutus: 0.419 s-1 for N-(4-tosyl)-Gly-Pro-Lys-4-nitroanilide (at pH 8.0 and 37°C) [Jiang 2009]
Function in Deinagkistrodon acutus: physiological function (the enzyme dose-dependently inhibits platelet aggregation triggered by ADP (0.005 mM) in human platelet-rich plasma. The enzyme cannot activate plasminogen) [Jiang 2009]; physiological function (the enzyme's fibrinogenolytic activity is involved in its inhibition of ADP-induced platelet aggregation) [Wang 2014]
Source tissue in Deinagkistrodon acutus: venom [Jiang 2009, Wang 2014]
Subunits in Deinagkistrodon acutus: x * 25000, SDS-PAGE [Wang 2014]
Molecular weight in Deinagkistrodon acutus: 25000 Da (x * 25000, SDS-PAGE) [Wang 2014]
pH range in Deinagkistrodon acutus: 7-10.5 (the enzyme shows highest activity between pH 7.0 and 10.5. Activity drops sharply under more alkaline or acidic conditions with a complete loss of activity occurring at pH values 4.0 and 11.5) [Jiang 2009]
Temperature range in Deinagkistrodon acutus: 30-50 °C (the enzyme shows highest activity between 30 and 50°C. Activity drops sharply under higher temperatures, with a complete loss of activity occurring above 60°C) [Jiang 2009]
pI in Deinagkistrodon acutus: 9 (isoelectric focusing) [Jiang 2009]; 6 (isoelectric focusing) [Wang 2014]
Purification in Deinagkistrodon acutus: DEAE-Sephadex A-50 gel filtration and CM-Sephadex C-50 gel filtration [Wang 2014]
Application in Deinagkistrodon acutus: medicine (the enzyme has a clinical application for the therapy of thrombosis disease) [Wang 2014]
Natural substrates and products in Naja oxiana: Human fibrinogen + H2O -> ? (the enzyme cleaves dose-dependently the Aalpha-chain of human fibrinogen only. The enzyme cleaves a peptide with molecular weight of around 10 kDa from the C-terminus) [Yunusova 2013]
Inhibitors (-) in Naja oxiana: EDTA (complete inhibition at 10 mM) [Yunusova 2013]; not inhibited by phenylmethylsulfonyl fluoride (10 mM) and STI (1 mg/ml) [Yunusova 2013]
Source tissue in Naja oxiana: venom [Yunusova 2013]
Subunits in Naja oxiana: x * 60000, SDS-PAGE [Yunusova 2013]
Molecular weight in Naja oxiana: 60000 Da (x * 60000, SDS-PAGE) [Yunusova 2013]
pH range in Naja oxiana: 6-8 [Yunusova 2013]
Temperature range in Naja oxiana: 20-40 °C [Yunusova 2013]
pI in Naja oxiana: 10 (isoelectric focusing) [Yunusova 2013]
Thermal stability in Naja oxiana: 60 °C (heating for 15 min at 60°C leads to an activity loss of 80-85%) [Yunusova 2013]

Enzyme: EC 3.4.24.B39: metallo-alpha-fibrinogenase.
Class: Hydrolases > Acting on peptide bonds (peptidases) > Metalloendopeptidases
Synonyms: alpha-FG, alpha-Fibrinogenase, DAnase, fibrinogenase, rFII
Protein in Deinagkistrodon acutus: studied in [Jiang 2009]; A2TK72 [Wang 2014]
Names used in Deinagkistrodon acutus: fibrinogenase [Jiang 2009]; rFII [Jiang 2009]; alpha-Fibrinogenase [Wang 2014]; DAnase [Wang 2014]
Protein in Naja oxiana: studied in [Yunusova 2013]
Names used in Naja oxiana: alpha-FG [Yunusova 2013]; alpha-Fibrinogenase [Yunusova 2013]

References:
[Jiang 2009] Jiang, W.; Ma, T.; Su, X.; Qiu, P.; Yan, G. Enzymatic activities and functional characterization of a novel recombinant snake venom proteinase from Agkistrodon acutus (2009), Biochimie, 91, 277-287.
[Yunusova 2013] Yunusova, E.; Sadykov, E.; Shkinev, A.; Sultanalieva, N. Isolation and characteristics of alpha-fibrinogenase venom from Naja oxiana (2013), Chem. Nat. Compd., 49, 712-715.
[Wang 2014] Wang, S.; Xu, X.; Gao, S.; Zhu, S.; Rong, R.; Li, B. Purification and partial characterization of a novel fibrinogenase from the venom of Deinagkistrodon acutus: inhibition of platelet aggregation (2014), Protein Expr. Purif., 99, 99-105.